Reaction: H2O + cis-beta-D-Glucosyl-2-hydroxycinnamate <-> D-Glucose + cis-2-Hydroxy cinnamate (SABIO-RK)
Pathways: Biosynthesis of secondary metabolites; Phenylpropanoid biosynthesis
KEGG Reaction: R04998